MNXR158924: 3-Hydroxypimeloyl-ACP methyl ester hydro-lyase

Reaction: 3-Hydroxypimeloyl-ACP methyl ester (MNXM1091829) = Enoylpimeloyl-[acyl-carrier protein] methyl ester (MNXM727025) + H2O (WATER)
Not balanced or not checked.
Compounds:
- 3-Hydroxypimeloyl-ACP methyl ester (MNXM1091829; biggM:3hpmeACP)
- Enoylpimeloyl-[acyl-carrier protein] methyl ester (MNXM727025; biggM:epmeACP)
- H2O (WATER; mnx:WATER), H2O, charge 0, SMILES [H]O[H]

The same reaction in each source database:
- BiGG HPIMHL (3-Hydroxypimeloyl-ACP methyl ester hydro-lyase): Enoylpimeloyl-[acyl-carrier protein] methyl ester + H2O H2O = 3-Hydroxypimeloyl-ACP methyl ester
